# ArgR regulon

Organism: Roseburia intestinalis L1-82
Source: RegPrecise 3
Regulator type: Transcription factor
Regulation mode: repressor (activator)
Size: 9 genes in 3 operons
Method: comparative genomics reconstruction; positions are relative to the first gene's start codon

Regulated operons:
Operon argC-GNAT-argJ-argB-argD-COG2182
  Sites: ATTCATAAAAATACAT at -266 (score 5.2); ATGTATAATTATGCAA at -161 (score 5.7)
  argC (ROSINTL182_02536): N-acetyl-gamma-glutamyl-phosphate reductase (EC 1.2.1.38)
  GNAT (ROSINTL182_02535): Acetyltransferase, GNAT family (EC 2.3.1.-)
  argJ (ROSINTL182_02534): Glutamate N-acetyltransferase (EC 2.3.1.35) / N-acetylglutamate synthase (EC 2.3.1.1)
  argB (ROSINTL182_02533): Acetylglutamate kinase (EC 2.7.2.8)
  argD (ROSINTL182_02532): Acetylornithine aminotransferase (EC 2.6.1.11)
  COG2182 (ROSINTL182_02531): Periplasmic binding protein-like II
Operon argG
  Sites: TTGCATAATTATACAT at -235 (score 5.7); ATGTATTTTTATGAAT at -130 (score 5.2)
  argG (ROSINTL182_02538): Argininosuccinate synthase (EC 6.3.4.5)
Operon carA-carB
  Sites: ATGTATAAATATACAT at -218 (score 5.7); ATACATAAATATGCAT at -208 (score 5)
  carA (ROSINTL182_02626): Carbamoyl-phosphate synthase small chain (EC 6.3.5.5)
  carB (ROSINTL182_02625): Carbamoyl-phosphate synthase large chain (EC 6.3.5.5)

Biological process: Arginine biosynthesis
Effector: Arginine
Regulator family: ArgR
Regulator locus tag: ROSINTL182_02063
Regulog: ArgR - Clostridia-3
